ADAM33 (Homo sapiens): relations recorded in Comparative Toxicogenomics Database
Gene-to-gene relations here were derived automatically, often by joining two papers through a shared chemical. They need not mean that one gene acts on the other.

ADAM33 has its expression controlled by ORMDL3 [PMID 27784618].
ADAM33 is affected by 5-aza-2'-deoxycytidine [PMID 34534549]; CH-223191 [PMID 29753051]; N-acetyl-L-cysteine [PMID 29753051]; N-methyl-4-phenylpyridinium [PMID 24810058]; Resveratrol [PMID 23557933]; benomyl [PMID 27784618]; benzo[a]pyrene [PMID 27901495]; calcitriol [PMID 26485663]; ethylparaben [PMID 37690743]; liraglutide [PMID 34534549]; mono(2-ethyl-5-hydroxyhexyl) phthalate [PMID 30226539]; mono(2-ethyl-5-oxohexyl) phthalate [PMID 30226539]; mono(5-carboxy-2-ethylpentyl) phthalate [PMID 30226539]; nickel atom [PMID 24768652, 25583101]; paracetamol [PMID 22230336, 33387578]; polychlorobiphenyl [PMID 21334430]; propanal [PMID 26079696]; sulforaphane [PMID 31838189]; triclosan [PMID 30510588]; valproic acid [PMID 29154799].